MNXR138063: Alkaline Ceramidase 1 (Acer1) Or Alkaline Ceramidase 3 (Acer3)

Reaction: Ceramide (homo sapiens) (MNXM1103817) + H2O (WATER) = sphing-4-enine (MNXM1364420) + Rtotal c (MNXM739608)
Not balanced or not checked.
Compounds:
- Ceramide (homo sapiens) (MNXM1103817; biggM:crm_hs), C19H36NO3*, charge 0, SMILES [*]C(=O)N[C@@H](CO)[C@H](O)/C=C/CCCCCCCCCCCCC
- H2O (WATER; mnx:WATER), H2O, charge 0, SMILES [H]O[H]
- sphing-4-enine (MNXM1364420; chebi:26743), C18H37NO2, charge 0, SMILES CCCCCCCCCCCCCC=C[C@@H](O)[C@@H](N)CO
- Rtotal c (MNXM739608; biggM:Rtotal), CO2*, charge -1, SMILES [*]C(=O)[O-]

The same reaction in each source database:
- BiGG ACER11r (Alkaline Ceramidase 1 (Acer1) Or Alkaline Ceramidase 3 (Acer3)): Sphingosine cytosol + Rtotal c = H2O H2O + Ceramide (homo sapiens)
- BiGG ACER21g (Alkaline Ceramidase 2 (Acer2) Or Alkaline Ceramidase 3 (Acer3)): Rtotal c + Sphingosine cytosol = H2O H2O + Ceramide (homo sapiens)
- BiGG ASAH1 (N-acylsphingosine amidohydrolase): Rtotal c + Sphingosine cytosol = Ceramide (homo sapiens) + H2O H2O
